Neuron cellular homeostasis enabled by gch1 Drer
Organism: Danio rerio
Type: Gene Ontology causal activity model

Activities:
1. activity of gch1 [mutant phenotype: PMID 34876467]
   is causally upstream of or within neuron cellular homeostasis [mutant phenotype: PMID 34876467]

2. activity of gch1 [mutant phenotype: PMID 34876467]
   is causally upstream of or within swimming behavior [mutant phenotype: PMID 34876467]

3. activity of gch1 [mutant phenotype: PMID 34876467]
   is causally upstream of or within regulation of innate immune response [mutant phenotype: PMID 34876467]
Other statements:
- gch1
- molecular_function
- neuron cellular homeostasis

Gene products: gch1